Etridiazole: biotransformation pathway (enviPath, EAWAG-SOIL)

In laboratory studies on aerobic incubation of etridiazole at 20°C (two soils) and 25°C (one soil) (pH 6.0-7.4, 2.1-3.1% oc), etridiazole degraded with DT50 and DT90 values (recalculated to 20°C) of 2.22-67.9 days (mean 25.0 days) and 7.37-289 days (mean 104 days). The DT50 and DT90 values were derived from the best fit model (FOMC for the soil at 25°C and SFO for the soils at 20°C) and were corrected for volatilisation of etridiazole from soil. Hence, they represent halflives for degradation and can be used as worst case endpoints to assess persistence (under practical use conditions volatilisation of etridiazole may contribute to its dissipation from treated soil). Major metabolites (exceeding 10% AR at any time point or 5% AR at 2 consecutive time points) were etridiazole acid (maximum 31% AR on day 32) and dichloro-etridiazole (maximum 13.3% AR on day 4, including 1.3% AR volatilised dichloro-etridiazole). No other metabolite fractions >5% AR were observed. Mineralisation of etridiazole was observed in all soils: 8.2-22% AR on day 90-120 (25°C), maximum 8.7% on day 64, 4.8% AR on day 100 (soil 1, 20°C) and maximum 4.7% AR on day 100 (soil 2, 20°C). Non-extractable residues were also formed but never exceeded 70% AR: for etridiazole incubated at 25°C maximum 6.0% AR after 90 days and for etridiazole incubated at 20°C, maximum 40% and 33% AR after 100 and 32 days. Aerobic metabolism of etridiazole proceeds due to microbial processes by simultaneous hydrolysis to etridiazole acid or dechlorination to dichloro-etridiazole. The ultimate breakdown products are CO2 and non-extractable residues.